MNXR163061: Metabolism (Formation/Degradation) of TrpGlyAsp

Reaction: L-aspartate + glycine + L-tryptophan = Tryptophanyl-Glycyl-Aspartate + 2 H2O
Mass and charge balanced.
Compounds:
- L-aspartate (MNXM1364497; chebi:29991), C4H6NO4, charge -1, SMILES [NH3+][C@@H](CC(=O)[O-])C(=O)[O-]
- glycine (MNXM29; chebi:57305), C2H5NO2, charge 0, SMILES [NH3+]CC(=O)[O-]
- L-tryptophan (MNXM741553; chebi:57912), C11H12N2O2, charge 0, SMILES [NH3+][C@@H](CC1=CNC2=C1C=CC=C2)C(=O)[O-]
- Tryptophanyl-Glycyl-Aspartate (MNXM744933; biggM:trpglyasp), C17H19N4O6, charge -1, SMILES N[C@H](CC1=CNC2=C1C=CC=C2)C(=O)NCC(=O)N[C@H](CC(=O)[O-])C(=O)O
- H2O (WATER; mnx:WATER), H2O, charge 0, SMILES [H]O[H]

The same reaction in each source database:
- BiGG TRPGLYASPr (Metabolism (Formation/Degradation) of TrpGlyAsp): L-Aspartate + Glycine + L-Tryptophan = 2 H2O H2O + Tryptophanyl-Glycyl-Aspartate
- VMH TRPGLYASPr: 2 Water + Tryptophanyl-Glycyl-Aspartate => L-aspartate + Glycine + L-tryptophan
